MNXR202867: reaction in the MetaNetX namespace

Reaction: L-alanine + S-disulfanyl-L-cysteine = S-sulfanyl-L-cysteine + L-cysteine
Mass and charge balanced.

The same reaction in each source database:
- Rhea 78627: S-sulfanyl-L-cysteine + L-cysteine = S-disulfanyl-L-cysteine + L-alanine
